Curated chemical-gene interactions, Comparative Toxicogenomics Database
Organism: Homo sapiens

Interactions in context:
- CYP2B6 protein results in increased metabolism of the compound (PMID 12464242, 8819299)
- Proadifen inhibits the reaction [CYP2B6 protein results in increased metabolism of the compound] (PMID 8819299)
- CYP3A4 protein results in increased oxidation of the compound (PMID 32910235)

Compound: benzyloxyresorufin (MeSH C057754)
